Reaction: AH2 (MNXM1102421) + 13(1)-Hydroxy-Mg-protoporphyrin IX 13-monomethyl ester (MNXM90591) = A (MNXM35) + Mg-Protoporphyrin IX 13-monomethyl ester (MNXM741291) + H2O (WATER)
Not balanced or not checked.
Compounds:
- AH2 (MNXM1102421; seedM:cpd11610)
- 13(1)-Hydroxy-Mg-protoporphyrin IX 13-monomethyl ester (MNXM90591; seedM:cpd08629), C35H33MgN4O5, charge -1, SMILES C=CC1=C(C)C2=N/C1=C\C1=C(C)C(C(O)CC(=O)OC)=C3/C=C4\N=C(/C=C5/C(C)=C(C=C)/C(=C/2)N5[Mg]N13)C(C)=C4CCC(=O)[O-]
- A (MNXM35; chebi:13193), H4*, charge 0, SMILES [H][*]([H])([H])[H]
- Mg-Protoporphyrin IX 13-monomethyl ester (MNXM741291; seedM:cpd02762), C35H33MgN4O4, charge -1, SMILES C=CC1=C(C)C2=N/C1=C\C1=C(C)C(CCC(=O)OC)=C3/C=C4\N=C(/C=C5/C(C)=C(C=C)/C(=C/2)N5[Mg]N13)C(C)=C4CCC(=O)[O-]
- H2O (WATER; mnx:WATER), H2O, charge 0, SMILES [H]O[H]

The same reaction in each source database:
- ModelSEED: H2O + Mg-Protoporphyrin IX 13-monomethyl ester + A = 13(1)-Hydroxy-Mg-protoporphyrin IX 13-monomethyl ester + AH2

Names: R06268

Source identifiers: ModelSEED rxn11665
MetaNetX MNXR136712
